Heme O
KEGG compound C15672

Properties:
- Formula: C49H58FeN4O5
- Exact mass: 838.3757
- Mol weight: 838.85

Reactions:
- Heme + H2O + trans,trans-Farnesyl diphosphate <=> Heme O + Diphosphate (R07411, EC 2.5.1.141)
- Heme O + H2O + 2 Acceptor <=> Heme A + 2 Reduced acceptor (R07412, EC 1.17.99.9)

Pathways:
- Porphyrin metabolism (map00860)
- Metabolic pathways (map01100)
- Biosynthesis of secondary metabolites (map01110)
- Biosynthesis of cofactors (map01240)

Classification:
- Compounds with biological roles > Vitamins and cofactors > Cofactors > Coenzymes

Cross-references:
- CAS: 137397-56-9
- PubChem: 47204998
